S-adenosylmethioninamine biosynthesis in Clostridium botulinum (strain ATCC 19397 / Type A)

Class: Amine and polyamine biosynthesis

Sub-pathway: S-adenosylmethioninamine from S-adenosyl-L-methionine
Step 1 of 1: S-adenosylmethionine decarboxylase proenzyme, gene speH (CLB_3421), UniProt A7FYV9, EC 4.1.1.50
  S-adenosyl-L-methionine + H(+) = S-adenosyl 3-(methylsulfanyl)propylamine + CO2 [RHEA:15981]
  Cofactors: pyruvate
  Function: Catalyzes the decarboxylation of S-adenosylmethionine to S-adenosylmethioninamine (dcAdoMet), the propylamine donor required for the synthesis of the polyamines spermine and spermidine from the diamine putrescine.
  Evidence for the pathway: by sequence model
